Phospholipid metabolism in Saccharomyces cerevisiae (strain ATCC 204508 / S288c) (Baker's yeast)

Class: Lipid metabolism

Member: Lysophospholipid acyltransferase, gene ALE1 (YOR175C), UniProt Q08548, EC 2.3.1.23, 2.3.1.51, 2.3.1.n6, 2.3.1.n7
  a 1-acyl-sn-glycero-3-phosphate + an acyl-CoA => a 1,2-diacyl-sn-glycero-3-phosphate + CoA [RHEA:19709] PMID:17890783, PMID:18154737, PMID:26643989
  a 1-acyl-sn-glycero-3-phosphocholine + an acyl-CoA => a 1,2-diacyl-sn-glycero-3-phosphocholine + CoA [RHEA:12937] PMID:17890783, PMID:26643989
  1-acyl-sn-glycero-3-phospho-(1'-sn-glycerol) + an acyl-CoA = a 1,2-diacyl-sn-glycero-3-phospho-(1'-sn-glycerol) + CoA [RHEA:33203] PMID:17890783
  a 1-acyl-sn-glycero-3-phospho-(1D-myo-inositol) + an acyl-CoA = a 1,2-diacyl-sn-glycero-3-phospho-(1D-myo-inositol) + CoA [RHEA:33195] PMID:17890783
  a 1-acyl-sn-glycero-3-phospho-L-serine + an acyl-CoA = a 1,2-diacyl-sn-glycero-3-phospho-L-serine + CoA [RHEA:33191] PMID:17890783
  a 1-acyl-sn-glycero-3-phosphoethanolamine + an acyl-CoA => a 1,2-diacyl-sn-glycero-3-phosphoethanolamine + CoA [RHEA:32995] PMID:17890783, PMID:26643989
  1-(9Z-octadecenoyl)-sn-glycero-3-phosphoethanolamine + (9Z)-octadecenoyl-CoA => 1,2-di-(9Z-octadecenoyl)-sn-glycero-3-phosphoethanolamine + CoA [RHEA:37499] PMID:17652094
  1-(9Z-octadecenoyl)-sn-glycero-3-phosphoethanolamine + (9Z)-hexadecenoyl-CoA => 1-(9Z)-octadecenoyl-2-(9Z)-hexadecenoyl-sn-glycero-3-phosphoethanolamine + CoA [RHEA:42232] PMID:17652094
  1-(9Z-octadecenoyl)-sn-glycero-3-phosphoethanolamine + hexadecanoyl-CoA => 1-(9Z-octadecenoyl)-2-hexadecanoyl-sn-glycero-3-phosphoethanolamine + CoA [RHEA:42236] PMID:17652094
  1-(9Z-octadecenoyl)-sn-glycero-3-phosphoethanolamine + tetradecanoyl-CoA => 1-(9Z)-octadecenoyl-2-tetradecanoyl-sn-glycero-3-phosphoethanolamine + CoA [RHEA:42240] PMID:17652094
  1-(9Z-octadecenoyl)-sn-glycero-3-phosphate + (9Z)-octadecenoyl-CoA => 1,2-di-(9Z-octadecenoyl)-sn-glycero-3-phosphate + CoA [RHEA:37131] PMID:17652094
  (9Z)-hexadecenoyl-CoA + 1-hexadecanoyl-sn-glycero-3-phosphocholine => 1-hexadecanoyl-2-(9Z-hexadecenoyl)-sn-glycero-3-phosphocholine + CoA [RHEA:37207] PMID:17726007
  1-hexadecanoyl-sn-glycero-3-phosphocholine + (9Z)-octadecenoyl-CoA => 1-hexadecanoyl-2-(9Z-octadecenoyl)-sn-glycero-3-phosphocholine + CoA [RHEA:35991] PMID:17726007, PMID:26382650
  1-tetradecanoyl-sn-glycero-3-phosphoethanolamine + (9Z)-octadecenoyl-CoA => 1-tetradecanoyl-2-(9Z-octadecenoyl)-sn-glycero-3-phosphoethanolamine + CoA [RHEA:44308] PMID:17726007
  1-(9Z-octadecenoyl)-sn-glycero-3-phospho-L-serine + (9Z)-octadecenoyl-CoA => 1,2-di-(9Z)-octadecenoyl-sn-glycero-3-phospho-L-serine + CoA [RHEA:37407] PMID:17726007
  a 1-acyl-sn-glycero-3-phospho-(1D-myo-inositol) + (9Z)-octadecenoyl-CoA => a 1-acyl-2-(9Z-octadecenoyl)-sn-glycero-3-phospho-(1D-myo-inositol) + CoA [RHEA:37623] PMID:17726007
  Location: Endoplasmic reticulum membrane; Multi-pass membrane protein
  Function: Broad specificity membrane-bound O-acyltransferase that mediates the incorporation of unsaturated acyl chains into the sn-2 position of various lysophospholipids. Preferentially acylates lysophosphocholine (LPC), but also lysophosphoethanolamine (LPE), lysophosphatidylglycerol (LPG), lysophosphatidic acid (LPA), lysophosphoethanolamine (LPE), lysophosphoinositol (LPI), and lysophosphoserine (LPS) (PubMed:17652094, PubMed:17675291, PubMed:17726007, PubMed:17890783, PubMed:17996202). Prefers an acyl residue to an alkyl residue at the sn-1 position of lysophospholipid acceptors. Accepts acyl chains in acyl-CoA from C-2 to C-20, and shows strong preference for unsaturated acyl-CoAs with 16-20 carbons (PubMed:17890783). Together with SLC1, plays a central role in phosphatidic acid (PA) biosynthesis. PA is the intermediate, from which all glycerophospholipids are synthesized (PubMed:17890783). Can also introduce an acyl chain at the sn-1 position of the lysophosphatidylcholine analog 1-hydroxy-2-hexadecyl-sn-glycero-3-phosphocholine (HHPC) (PubMed:29782033).
  Evidence for the pathway: curator inference (PMID:17890783)
